Organism: Homo sapiens

Ligands in cell-cell communication lists:
HAVCR1 (Hepatitis A virus cellular receptor 1): listed by Cellinker (via LIANA), NicheNet v2; most lists have ligand and receptor the other way round
SIGLEC7 (Sialic acid-binding Ig-like lectin 7): listed by Cellinker (via LIANA), NicheNet v2
CD300LF (CMRF35-like molecule 1): listed by Cellinker (via LIANA)

Receptor: TIMD4
Protein name: T-cell immunoglobulin and mucin domain-containing protein 4